A drug

Properties:
* Formula: C25H22N6O2
* Exact mass: 438.1804
* Mol weight: 438.48

Efficacy:
* Antipsoriatic, Immunosuppressant, Protein kinase C inhibitor

Targets:
* PRKCD
* PRKCE
* PRKCH
* PRKCQ

Pathways of the targets:
* T cell receptor signaling pathway (hsa04660)
* Inflammatory mediator regulation of TRP channels (hsa04750)

The drug described above: Sotrastaurin (USAN/INN)
KEGG drug D09671

Classification:
* Target-based classification of drugs > Protein kinases > Serine/threonine kinases > AGC group > PRKCD
* Target-based classification of drugs > Protein kinases > Serine/threonine kinases > AGC group > PRKCE
* Target-based classification of drugs > Protein kinases > Serine/threonine kinases > AGC group > PRKCH
* Target-based classification of drugs > Protein kinases > Serine/threonine kinases > AGC group > PRKCQ

Comment:
* Transplantation, T-cell mediated acute or chronic inflammatory diseases or disorders, or autoimmune diseases
* Chemical structure group: DG01406

Cross-references:
* CAS: 425637-18-9
* PubChem: 124490411
* PDB-CCD: LW4[PDBj]
* LigandBox: D09671
